TFDP3: innate immunity interactions
Curated in InnateDB. Organism: Homo sapiens.

- SOCS3 physically interacts with TFDP3 (physical interaction). anti tag coimmunoprecipitation, kidney cell line, PMID 18687693